Reaction: Succinate + Malate <-> Succinate + Malate (SABIO-RK)

Saccharomyces cerevisiae: enzyme, DIC1 (Q06143). Source: Characterization, purification and properties of the yeast mitochondrial dicarboxylate carrier (Saccharomyces cerevisiae) (PMID 8831951).
  - Succinate + Malate => Succinate + Malate; pH 7, 22 °C; Km(Succinate) 0.002 M, concentration(Malate) 0.02 M, Vmax 3.333e-06 mol s^-1 g^-1
  - Malate + Succinate => Malate + Succinate; pH 7, 22 °C; Km(Malate) 0.002 M, concentration(Malate) 0.02 M, Vmax 2.5e-05 mol s^-1 g^-1, concentration(Succinate) 0.0005 M
  - Malate + Succinate => Malate + Succinate; inhibited by Pyridoxal phosphate